Pheophorbide a + 2 Reduced ferredoxin + 2 H+ + Oxygen <=> Epoxypheophorbide a + 2 Oxidized ferredoxin + H2O
KEGG reaction R11227

Equation:
Pheophorbide a + 2 Reduced ferredoxin + 2 H+ + Oxygen <=> Epoxypheophorbide a + 2 Oxidized ferredoxin + H2O

Compounds:
* H2O (C00001, H2O)
* Oxygen (C00007, O2)
* H+ (C00080, H)
* Reduced ferredoxin (C00138)
* Oxidized ferredoxin (C00139)
* Pheophorbide a (C18021, C35H36N4O5)
* Epoxypheophorbide a (C21192, C35H36N4O6)

Substrate-product pairs:
* Pheophorbide a / Epoxypheophorbide a (RC03395)

Enzymes:
* pheophorbide a oxygenase (EC 1.14.15.17)

Comment:
* the first step of two-step reaction (see R08921, R11227+R11228)

Cross-references:
* RHEA: 48163
